Organism: Pseudoalteromonas translucida (strain TAC 125)

Sub-pathway: phosphatidylethanolamine from CDP-diacylglycerol
Step 2 of 2: Phosphatidylserine decarboxylase proenzyme, gene psd (PSHAa0486), UniProt Q3IFN3, EC 4.1.1.65
  a 1,2-diacyl-sn-glycero-3-phospho-L-serine + H(+) = a 1,2-diacyl-sn-glycero-3-phosphoethanolamine + CO2 [RHEA:20828]
  Cofactors: pyruvate
  Location: Cell membrane; Peripheral membrane protein
  Function: Catalyzes the formation of phosphatidylethanolamine (PtdEtn) from phosphatidylserine (PtdSer).
  Evidence for the pathway: by sequence model

Pathway: phosphatidylethanolamine biosynthesis (phospholipid metabolism) in Pseudoalteromonas translucida (strain TAC 125).
